Type: protein
Organism: Homo sapiens

Targets:
[this protein] up-regulates the activity of GNA11 by binding. PMID 35302493
[this protein] up-regulates the activity of GNA12 by binding. PMID 31160049
[this protein] up-regulates the activity of GNA13 by binding. PMID 31160049
[this protein] up-regulates the activity of GNA14 by binding. PMID 35302493
[this protein] up-regulates the activity of GNA15 by binding. PMID 31160049
[this protein] up-regulates the activity of GNAI1 by binding. PMID 35302493
[this protein] up-regulates the activity of GNAI2 by binding. PMID 35302493
[this protein] up-regulates the activity of GNAL by binding. PMID 31160049
[this protein] up-regulates the activity of GNAO1 by binding. PMID 31160049
[this protein] up-regulates the activity of GNAQ by binding. PMID 31160049, PMID 35302493
[this protein] up-regulates the activity of GNAS by binding. PMID 31160049

Regulator: FFAR2
Identifier: O15552
Protein name: Free fatty acid receptor 2